A KEGG ortholog group

## Pathways
  Two-component system (map02020)

## Functional classification
  KEGG Orthology (KO) > Brite Hierarchies > Protein families: signaling and cellular processes > Transporters
  Transporters > Other transporters > Accessory factors involved in transport

Name of this ortholog: membrane fusion protein, multidrug efflux system
KEGG ortholog K18321
Symbol: smeA

## Cross-references
  COG: COG0845
  TC: 8.A.1 2.A.6.2.41

## References
  Cho HH et al. Expression of Sme efflux pumps and multilocus sequence typing in clinical isolates of Stenotrophomonas maltophilia. Ann Lab Med 32:38-43 (2012) doi:10.3343/alm.2012.32.1.38
  Li XZ et al. SmeC, an outer membrane multidrug efflux protein of Stenotrophomonas maltophilia. Antimicrob Agents Chemother 46:333-43 (2002) doi:10.1128/AAC.46.2.333-343.2002
  Depardieu F et al. Modes and modulations of antibiotic resistance gene expression. Clin Microbiol Rev 20:79-114 (2007) doi:10.1128/CMR.00015-06
